MELK (Homo sapiens): relations recorded in Comparative Toxicogenomics Database

MELK is affected by (-)-epigallocatechin 3-gallate [PMID 22079256]; 17beta-estradiol [PMID 16474171, 19167446, 19484750, 20106945]; 2,3,7,8-tetrachlorodibenzodioxine [PMID 20106945, 21802500, 22574217, 26377647, 32109520]; 2-palmitoylglycerol [PMID 37199045]; Biflorin [PMID 27079618]; Dasatinib [PMID 20579391]; Enterolactone [PMID 19167446]; FR900359 [PMID 37730182]; Lactic Acid [PMID 30851411]; N(alpha)-methyl-L-tryptophan [PMID 31054353]; N-Nitrosopyrrolidine [PMID 32234424]; Resveratrol [PMID 19167446]; acrylamide [PMID 32763439]; aflatoxin B1 [PMID 20106945]; all-trans-retinoic acid [PMID 33167477]; azathioprine [PMID 22623647]; benzo[a]pyrene [PMID 19770486, 20064835, 21802500, 21839799, 22228805, 30157460 and 2 more]; benzo[a]pyrene diol epoxide I [PMID 19150397, 20382639]; bis(2-chloroethyl) sulfide [PMID 25102026]; bisphenol A [PMID 16474171, 21786754, 25181051, 29275510, 30816183, 30903817 and 3 more]; caffeine [PMID 35688186]; calcitriol [PMID 21592394]; cisplatin [PMID 19561079, 22023808, 27594783]; cobalt dichloride [PMID 19320972]; copper(II) oxide [PMID 22077320].
MELK is affected by copper(II) sulfate [PMID 19549813]; coumestrol [PMID 19167446]; cyclosporin A [PMID 20106945, 25562108, 27989131]; dicrotophos [PMID 28302478]; dioxygen [PMID 26516004]; doxorubicin [PMID 30031762]; emodin [PMID 36893906]; folic acid [PMID 24657277]; genistein [PMID 16474171]; isoliquiritigenin [PMID 36893906]; ivermectin [PMID 32959892]; lucanthone [PMID 21148553]; methotrexate [PMID 24657277]; nickel atom [PMID 25583101]; palbociclib [PMID 22869556]; paracetamol [PMID 22230336, 33387578]; perfluorononanoic acid [PMID 32588087]; polychlorobiphenyl [PMID 16474171]; potassium chromate [PMID 22079256]; propanal [PMID 26079696]; sodium arsenite [PMID 29301061, 37682722]; sunitinib [PMID 31533062]; testosterone [PMID 21592394]; thapsigargin [PMID 22378314]; troglitazone [PMID 19140230].
MELK is affected by valproic acid [PMID 25979313, 29154799]; zoledronic acid [PMID 24714768].